MNXR191992: Methylmalonyl-CoA decarboxylase

Reaction: (S)-methylmalonyl-CoA (MNXM1107904) + H(+) (MNXM1) = propanoyl-CoA (MNXM1364266) + CO2 (MNXM13)
Mass and charge balanced.
EC numbers: 4.1.1.-; 4.1.1.41 (Transferred entry: 7.2.4.3); 4.1.1.9 (malonyl-CoA decarboxylase); 4.1.1.94 (ethylmalonyl-CoA decarboxylase); 7.2.4.3 ((S)-methylmalonyl-CoA decarboxylase (sodium-transporting))

The same reaction in each source database:
- BiGG MMCD (Methylmalonyl-CoA decarboxylase): CO2 CO2 + Propanoyl-CoA = H+ + (S)-Methylmalonyl-CoA
- BiGG MMCDm (Methylmalonyl-CoA decarboxylase, mitochondrial): CO2 CO2 + Propanoyl-CoA = H+ + (S)-Methylmalonyl-CoA
- BiGG MMCDp (Methylmalonyl-CoA decarboxylase, peroxisomal): CO2 CO2 + Propanoyl-CoA = H+ + (S)-Methylmalonyl-CoA
- KEGG R00923 ((S)-methylmalonyl-CoA carboxy-lyase (propanoyl-CoA-forming)): (S)-Methylmalonyl-CoA <=> Propanoyl-CoA + CO2
- MetaCyc METHYLMALONYL-COA-DECARBOXYLASE-RXN: (S)-methylmalonyl-CoA + H+ => propanoyl-CoA + CO2
- Rhea 61340: (S)-methylmalonyl-CoA + H(+) = propanoyl-CoA + CO2
- SABIO-RK 1243: (S)-2-Methyl-3-oxopropanoyl-CoA = CO2 + Propanoyl-CoA
- ModelSEED rxn00672 ((S)-methylmalonyl-CoA carboxy-lyase (propanoyl-CoA-forming); (S)-2-Methyl-3-oxopropanoyl-CoA carboxy-lyase; (S)-2-methyl-3-oxopropanoyl-CoA carboxy-lyase [incorrect]; (S)-methylmalonyl-CoA carboxy-lyase; Methylmalonyl-CoA decarboxylase; R00923; methylmalonyl-CoA decarboxylase; methylmalonyl-coenzyme A decarboxylase; propionyl coenzyme A carboxylase; propionyl-CoA carboxylase): H+ + D-methylmalonyl-CoA = CO2 + Propionyl-CoA
- VMH MMCD: h + (S)-methylmalonyl-CoA(5-) => Carbon dioxide + Propanoyl-CoA
- VMH MMCDm: h + (S)-methylmalonyl-CoA(5-) => Carbon dioxide + Propanoyl-CoA
- VMH MMCDp: h + (S)-methylmalonyl-CoA(5-) => Carbon dioxide + Propanoyl-CoA
